EC 6.3.1.8, glutathionylspermidine synthase (SABIO-RK enzyme)
Other names: gamma-L-glutamyl-L-cysteinyl-glycine:spermidine ligase (ADP-forming) [spermidine is numbered so that atom N-1 is in the amino group of the aminopropyl part of the molecule]; glutathione:spermidine ligase (ADP-forming)
Class: Ligases > Forming carbon-nitrogen bonds > Acid-D-ammonia (or amine) ligases (amide synthases)

Reactions measured:
- ATP + Reduced glutathione + Spermidine <-> ADP + Phosphate + Glutathionylspermidine